MNXR198080: NADP+ nicotinamide-lyase (2'-phospho-cyclic-ADP-ribose-forming)

Reaction: 2'-Phospho-cyclic ADP-ribose (MNXM1371014) + nicotinamide (MNXM216) = 3 H(+) (MNXM1) + NADP(+) (MNXM5)
Mass and charge balanced.
EC numbers: 2.4.99.20 (2'-phospho-ADP-ribosyl cyclase/2'-phospho-cyclic-ADP-ribose transferase)

The same reaction in each source database:
- KEGG R10631 (NADP+ nicotinamide-lyase (2'-phospho-cyclic-ADP-ribose-forming)): NADP+ <=> 2'-Phospho-cyclic ADP-ribose + Nicotinamide + H+
- ModelSEED rxn40379 (NADP+ nicotinamide-lyase (2'-phospho-cyclic-ADP-ribose-forming)): NADP = H+ + Nicotinamide + 2'-Phospho-cyclic ADP-ribose
- ModelSEED rxn42350: NADP = Nicotinamide + 2'-phospho-cyclic ADP-ribose
